Pentose and glucuronate interconversion in Escherichia coli O45:K1 (strain S88 / ExPEC)

Class: Carbohydrate metabolism

Member: Altronate oxidoreductase, gene uxaB (ECS88_1598), UniProt B7MMY5, EC 1.1.1.58
  D-altronate + NAD(+) = keto-D-tagaturonate + NADH + H(+) [RHEA:17813]
  Evidence for the pathway: by sequence model
Member: Uronate isomerase, gene uxaC (ECS88_3488), UniProt B7MB25, EC 5.3.1.12
  D-glucuronate = D-fructuronate [RHEA:13049]
  aldehydo-D-galacturonate = keto-D-tagaturonate [RHEA:27702]
  Evidence for the pathway: by sequence model
Member: Mannonate dehydratase, gene uxuA (ECS88_4940), UniProt B7MML2, EC 4.2.1.8
  D-mannonate = 2-dehydro-3-deoxy-D-gluconate + H2O [RHEA:20097]
  Cofactors: Fe(2+), Mn(2+)
  Evidence for the pathway: by sequence model
